MNXR154296: Acyl-CoA: diacylglycerol acyltransferase (14:0/20:5(5Z,8Z,11Z,14Z,17Z)/22:6(4Z,7Z,10Z,13Z,16Z,19Z))

Reaction: 1,2-Diacyl-sn-glycerol(14:0/20:5(5Z,8Z,11Z,14Z,17Z)) (MNXM1091508) + (4Z,7Z,10Z,13Z,16Z,19Z)-docosahexaenoyl-CoA (MNXM1104405) = Triacylglycerol (14:0/20:5(5Z,8Z,11Z,14Z,17Z)/22:6(4Z,7Z,10Z,13Z,16Z,19Z)) (MNXM1094170) + CoA (MNXM727276)
Not balanced or not checked.
Compounds:
- 1,2-Diacyl-sn-glycerol(14:0/20:5(5Z,8Z,11Z,14Z,17Z)) (MNXM1091508; biggM:12dgr140205n3)
- (4Z,7Z,10Z,13Z,16Z,19Z)-docosahexaenoyl-CoA (MNXM1104405; chebi:74298), C43H62N7O17P3S, charge -4, SMILES CC/C=C\C/C=C\C/C=C\C/C=C\C/C=C\C/C=C\CCC(=O)SCCNC(=O)CCNC(=O)[C@H](O)C(C)(C)COP(=O)([O-])OP(=O)([O-])OC[C@H]1O[C@@H](N2C=NC3=C2N=CN=C3N)[C@H](O)[C@@H]1OP(=O)([O-])[O-]
- Triacylglycerol (14:0/20:5(5Z,8Z,11Z,14Z,17Z)/22:6(4Z,7Z,10Z,13Z,16Z,19Z)) (MNXM1094170; biggM:tag140205n3226n3)
- CoA (MNXM727276; chebi:57287), C21H32N7O16P3S, charge -4, SMILES CC(C)(COP(=O)([O-])OP(=O)([O-])OC[C@H]1O[C@@H](N2C=NC3=C2N=CN=C3N)[C@H](O)[C@@H]1OP(=O)([O-])[O-])[C@@H](O)C(=O)NCCC(=O)NCCS

The same reaction in each source database:
- BiGG ACOADAGAT_MYRS_EPA_DHA_c (Acyl-CoA: diacylglycerol acyltransferase (14:0/20:5(5Z,8Z,11Z,14Z,17Z)/22:6(4Z,7Z,10Z,13Z,16Z,19Z))): Coenzyme A + Triacylglycerol (14:0/20:5(5Z,8Z,11Z,14Z,17Z)/22:6(4Z,7Z,10Z,13Z,16Z,19Z)) = Cervonyl coenzyme A + 1,2-Diacyl-sn-glycerol(14:0/20:5(5Z,8Z,11Z,14Z,17Z))
